Schematic illustrating experimentally supported mechanisms by which human birth tissue products may modulate pathological pain
Human birth tissue products for pathological pain: mechanisms, evidence, and translational outlook. Chi Zhang, et al. J Transl Med. 2026;24(NA). PMC13288841, F2

Schematic illustrating experimentally supported mechanisms by which human birth tissue products may modulate pathological pain. (A) Post-surgical inflammation and acute neuronal sensitization. Left: Incisional injury triggers the recruitment of immune cells, including mast cells, monocytes, and neutrophils, leading to local inflammation and the activation and sensitization of nociceptive nerve terminals that express sodium and calcium ion channels. Right: Local application of human birth tissue products FLO (CLARIX FLO®) and purified heavy chain-hyaluronic acid/pentraxin 3 (HC-HA/PTX3) has been shown in preclinical models to reduce neuronal activity and attenuate established post-surgical pain acutely. FLO has also been observed to reduce immune cell recruitment, support wound healing, and may help limit the transition from acute to chronic pain. (B) Cellular mechanisms underlying HC-HA/PTX3–induced neuronal modulation. Acute HC-HA/PTX3 treatment induces broad electrophysiological changes in DRG neurons, including membrane hyperpolarization, altered intrinsic membrane properties, and decreased sodium (INav) and calcium channel currents (Ica.), collectively decreasing neuronal excitability. These effects depend on membrane-bound CD44 and may involve cytoskeletal rearrangements and interactions with membrane ion channels and receptors. With prolonged exposure, HC-HA/PTX3 is associated with transcriptional changes in genes involved in receptor-ligand activity, extracellular matrix function, and cytoskeletal regulation. Among these, pro-opiomelanocortin (POMC) signaling may be a key pathway contributing to the long-term modulation of pain. (C) Integrated mechanisms influencing post-surgical pain. Human birth tissue-derived products may exert both direct effects on sensory neurons by reducing DRG excitability and indirect effects by limiting immune cell recruitment, thereby attenuating inflammation and supporting wound healing. Together, these experimentally supported mechanisms may reduce the likelihood of persistent post-surgical pain

Text mining of the figure suggests these Homo sapiens genes: NACA, POMC, CD44, PTX3, INA
